retina morphogenesis enabled by crb2a and crb2b Drer
Organism: Danio rerio
Type: Gene Ontology causal activity model
Gene products: crb2a, crb2b

Activities:
1. protein binding, enabled by crb2b [PMID 33771456]
   part of: retina morphogenesis in camera-type eye [PMID 33771456]

2. protein binding, enabled by crb2a [PMID 33771456]
   part of: retina morphogenesis in camera-type eye [PMID 33771456]